deoxyviolaceinate (cpd24296) in ModelSEED biochemistry

formula C21H14N3O3, charge -1, mass 357.0; SMILES O=C([O-])c1[nH]c(-c2c[nH]c3ccccc23)cc1-c1c(O)[nH]c2ccccc12; InChIKey YNGCGCMGWQFYIK-UHFFFAOYSA-M

Synonyms: 3-(2-hydroxy-1H-indol-3-yl)-5-(1H-indol-3-yl)-1H-pyrrole-2-carboxylate; deoxyviolaceinic acid

MetaCyc CPD-14323; ChEBI 90910

Formed in:
- NADPH + O2 + H+ + protodeoxyviolaceinate => H2O + NADP + deoxyviolaceinate (rxn23605, EC 1.14.13.-)
- O2 + H+ + protodeoxyviolaceinate + NADH-P-OR-NOP <=> H2O + deoxyviolaceinate + NAD-P-OR-NOP (rxn45413)
- NADH + O2 + H+ + protodeoxyviolaceinate => H2O + NAD + deoxyviolaceinate (rxn52826)
Consumed in:
- O2 + H+ + deoxyviolaceinate => H2O + CO2 + deoxyviolacein (rxn23606)